MNXR165561: N-acyl-D-glutamate deacylase

Reaction: D-glutamate (MNXM331) + a carboxylate (MNXM739611) = an N-acyl-D-glutamate (MNXM736747) + H2O (WATER)
Not balanced or not checked.
Compounds:
- D-glutamate (MNXM331; chebi:29986), C5H8NO4, charge -1, SMILES [NH3+][C@H](CCC(=O)[O-])C(=O)[O-]
- a carboxylate (MNXM739611; chebi:29067), CO2*, charge -1, SMILES [*]C(=O)[O-]
- an N-acyl-D-glutamate (MNXM736747; chebi:17503), C6H6NO5*, charge -2, SMILES [*]C(=O)N[C@H](CCC(=O)[O-])C(=O)[O-]
- H2O (WATER; mnx:WATER), H2O, charge 0, SMILES [H]O[H]
EC numbers: 3.5.1.82 (N-acyl-D-glutamate deacylase)

The same reaction in each source database:
- Rhea 12833: an N-acyl-D-glutamate + H2O = D-glutamate + a carboxylate
